Peptidoglycan biosynthesis in Helicobacter acinonychis (strain Sheeba)

Class: Cell wall biogenesis

Member: D-alanine--D-alanine ligase, gene ddl (Hac_0681), UniProt Q17XZ1, EC 6.3.2.4
  2 D-alanine + ATP = D-alanyl-D-alanine + ADP + phosphate + H(+) [RHEA:11224]
  Cofactors: Mg(2+), Mn(2+)
  Location: Cytoplasm
  Function: Cell wall formation.
  Evidence for the pathway: by sequence model
Member: Phospho-N-acetylmuramoyl-pentapeptide-transferase, gene mraY (Hac_0812), UniProt Q17XN0, EC 2.7.8.13
  UDP-N-acetyl-alpha-D-muramoyl-L-alanyl-gamma-D-glutamyl-meso-2,6-diaminopimeloyl-D-alanyl-D-alanine + di-trans,octa-cis-undecaprenyl phosphate = di-trans,octa-cis-undecaprenyl diphospho-N-acetyl-alpha-D-muramoyl-L-alanyl-D-glutamyl-meso-2,6-diaminopimeloyl-D-alanyl-D-alanine + UMP [RHEA:28386]
  Cofactors: Mg(2+)
  Location: Cell inner membrane; Multi-pass membrane protein
  Evidence for the pathway: by sequence model
Member: UDP-N-acetylglucosamine 1-carboxyvinyltransferase, gene murA (Hac_1066), UniProt Q17WZ6, EC 2.5.1.7
  phosphoenolpyruvate + UDP-N-acetyl-alpha-D-glucosamine = UDP-N-acetyl-3-O-(1-carboxyvinyl)-alpha-D-glucosamine + phosphate [RHEA:18681]
  Location: Cytoplasm
  Function: Cell wall formation. Adds enolpyruvyl to UDP-N-acetylglucosamine.
  Evidence for the pathway: by sequence model
Member: UDP-N-acetylglucosamine--N-acetylmuramyl-(pentapeptide) pyrophosphoryl-undecaprenol N-acetylglucosamine transferase, gene murG (Hac_1322), UniProt Q17WB5, EC 2.4.1.227
  di-trans,octa-cis-undecaprenyl diphospho-N-acetyl-alpha-D-muramoyl-L-alanyl-D-glutamyl-meso-2,6-diaminopimeloyl-D-alanyl-D-alanine + UDP-N-acetyl-alpha-D-glucosamine = di-trans,octa-cis-undecaprenyl diphospho-[N-acetyl-alpha-D-glucosaminyl-(1->4)]-N-acetyl-alpha-D-muramoyl-L-alanyl-D-glutamyl-meso-2,6-diaminopimeloyl-D-alanyl-D-alanine + UDP + H(+) [RHEA:31227]
  Location: Cell inner membrane; Peripheral membrane protein; Cytoplasmic side
  Evidence for the pathway: by sequence model
Member: Glutamate racemase, gene murI (Hac_0876), UniProt Q17XG8, EC 5.1.1.3
  L-glutamate = D-glutamate [RHEA:12813]
  Function: Provides the (R)-glutamate required for cell wall biosynthesis.
  Evidence for the pathway: by sequence model
